CDK8 (Homo sapiens): relations recorded in Comparative Toxicogenomics Database
This database curates links between chemicals and genes. Its gene-to-gene pairs are inferred by rule, often only because both genes are linked to the same chemical, so the cited papers may not show a direct effect.

CDK8 has its expression controlled by NOG [PMID 27188386].
CDK8 is affected by 4,4'-sulfonyldiphenol [PMID 31601247]; CGP 52608 [PMID 28238834]; Lactic Acid [PMID 30851411]; Resveratrol [PMID 18586690]; Vanadium [PMID 19000753]; acrolein [PMID 32699268]; aflatoxin B1 [PMID 27153756]; all-trans-retinoic acid [PMID 15498508, 33167477]; alpha-pinene [PMID 32699268]; aristolochic acid A [PMID 33212167]; benzo[a]pyrene [PMID 30157460]; benzo[a]pyrene diol epoxide I [PMID 19150397, 20382639]; benzo[e]pyrene [PMID 30157460]; bisphenol A [PMID 31601247]; carmustine [PMID 15980968]; cobalt dichloride [PMID 19376846]; dorsomorphin [PMID 27188386]; doxorubicin [PMID 29803840]; fulvestrant [PMID 31601247]; genistein [PMID 15378649]; metformin [PMID 29309887]; methapyrilene [PMID 30157460]; ozone [PMID 32699268]; paclitaxel [PMID 29309887]; phenylmercury acetate [PMID 26272509, 27188386].
CDK8 is affected by pinosylvin [PMID 23333577]; progesterone [PMID 16888808, 23012394]; quercetin [PMID 14715546]; sunitinib [PMID 31533062]; tamibarotene [PMID 15498508]; tanespimycin [PMID 17157164]; trichostatin A [PMID 26272509, 27188386]; urethane [PMID 28818685]; valproic acid [PMID 23179753, 28001369]; volatile organic compound [PMID 32699268].
CDK8 is in a complex with RORA.